MNXR199043: teichoic acid ribitol-phosphate primase

Reaction: CDP-L-ribitol + 4-O-[(2R)-1-Glycerophospho]-N-acetyl-beta-D-mannosaminyl-(1->4)-N-acetyl-alpha-D-glucosaminyl-diphospho-ditrans,octacis-undecaprenol = CMP + Und-PP-GlcNAc-ManNAc-GroP-RboP
Not balanced or not checked.
EC numbers: 2.7.8.46 (teichoic acid ribitol-phosphate primase)

The same reaction in each source database:
- KEGG R12864: CDP-ribitol + 4-O-[(2R)-1-Glycerophospho]-N-acetyl-beta-D-mannosaminyl-(1->4)-N-acetyl-alpha-D-glucosaminyl-diphospho-ditrans,octacis-undecaprenol <=> CMP + Und-PP-GlcNAc-ManNAc-GroP-RboP
